Reaction: 36 hexadecanoate (MNXM108) + 100 sn-glycero-3-phospho-(1'-rac-glycerol) (MNXM1106891) + 2 tetradecanoate (MNXM314) + 50 octadecenoate (MNXM65309) + 5 tetradecenoic acid (MNXM83847) + 7 hexadecenoate (MNXM900) = 100 acyl-glycerophosphoglycerol (MNXM90938) + 100 H2O (WATER)
Not balanced or not checked.
Compounds:
- hexadecanoate (MNXM108; chebi:7896), C16H31O2, charge -1, SMILES CCCCCCCCCCCCCCCC(=O)[O-]
- sn-glycero-3-phospho-(1'-rac-glycerol) (MNXM1106891; chebi:84515), C6H14O8P, charge -1, SMILES O=P([O-])(OCC(O)CO)OC[C@H](O)CO
- tetradecanoate (MNXM314; chebi:30807), C14H27O2, charge -1, SMILES CCCCCCCCCCCCCC(=O)[O-]
- octadecenoate (MNXM65309; chebi:78049), CO2*, charge -1, SMILES [*]C(=O)[O-]
- tetradecenoic acid (MNXM83847; chebi:36004), CHO2*, charge 0, SMILES [*]C(=O)O
- hexadecenoate (MNXM900; seedM:cpd15237)
- acyl-glycerophosphoglycerol (MNXM90938; seedM:cpd15648)
- H2O (WATER; mnx:WATER), H2O, charge 0, SMILES [H]O[H]

The same reaction in each source database:
- ModelSEED: H2O + acyl-glycerophosphoglycerol = H+ + 0.36 Palmitate + Glycerophosphoglycerol + 0.02 Myristic acid + 0.07 hexadecenoate + 0.5 octadecenoate + 0.05 tetradecenoate

Names: Lysophospholipase L (acyl-glycerophosphoglycerol); LPLIPA1

Source identifiers: ModelSEED rxn10082
MetaNetX MNXR144682
